Organism: Homo sapiens

Regulation collected from pathway and interaction resources:
EGFR (Epidermal growth factor receptor) acts on [this gene product] [BEL-Large-Corpus, HINT, IntAct, Lit-BM-17; PMID 24658140, 25402006, 31980649, 15951569]
Binding partners, no direction known: BCCIP [HPRD, SPIKE; PMID 16169070]; EPS15L1 [HINT, Lit-BM-17; PMID 32203420, 33961781, 35271311, 20697350, 22558309]; FASLG [HINT, Lit-BM-17, SPIKE; PMID 19807924, 22558309]; MAP4K3 [SPIKE; PMID 20936779]; MEGF10 [HPRD, SPIKE; PMID 12421765, 17145710]; NAA38 [HPRD, SPIKE; PMID 15231747, 17145710]; PTN [HPRD, SPIKE; PMID 16169070, 16713569]; SEMA6A [HPRD, SPIKE; PMID 12421765, 17145710]; SOS1 [Lit-BM-17, SPIKE; PMID 20936779, 22558309]; SYNJ2 [HPRD, Lit-BM-17, SPIKE; PMID 12421765, 22558309, 17145710]; TBL3 [HPRD, SPIKE; PMID 16169070]; WAS [HINT, HPRD, Lit-BM-17; PMID 11748279, 22558309]

Intercellular roles and location: intracellular
NetPath pathways: Epidermal growth factor receptor (EGFR); T Cell Receptor (TCR); Thymic stromal lymphopoietin (TSLP)

Target: ITSN2
Identifier: Q9NZM3
Protein name: Intersectin-2